Organism: Aeromonas hydrophila subsp. hydrophila (strain ATCC 7966 / DSM 30187 / BCRC 13018 / CCUG 14551 / JCM 1027 / KCTC 2358 / NCIMB 9240 / NCTC 8049)

Sub-pathway: dUMP from dCTP (dUTP route)
Step 1 of 2: dCTP deaminase, gene dcd (AHA_2236), UniProt A0KKF9, EC 3.5.4.13
  dCTP + H2O + H(+) = dUTP + NH4(+) [RHEA:22680]
  Evidence for the pathway: by sequence model
Step 2 of 2: Deoxyuridine 5'-triphosphate nucleotidohydrolase, gene dut (AHA_0158), UniProt A0KEM6, EC 3.6.1.23
  dUTP + H2O = dUMP + diphosphate + H(+) [RHEA:10248]
  Cofactors: Mg(2+)
  Function: This enzyme is involved in nucleotide metabolism: it produces dUMP, the immediate precursor of thymidine nucleotides and it decreases the intracellular concentration of dUTP so that uracil cannot be incorporated into DNA.
  Evidence for the pathway: by sequence model

Pathway: dUMP biosynthesis (pyrimidine metabolism) in Aeromonas hydrophila subsp. hydrophila (strain ATCC 7966 / DSM 30187 / BCRC 13018 / CCUG 14551 / JCM 1027 / KCTC 2358 / NCIMB 9240 / NCTC 8049).
